Relations of Homo sapiens CCDC183 in Comparative Toxicogenomics Database, through Pathway Commons
This database curates links between chemicals and genes. Its gene-to-gene pairs are inferred by rule, often only because both genes are linked to the same chemical, so the cited papers may not show a direct effect.

CCDC183 has its expression controlled by CCDC183-AS1 [PMID 33656867]; NOG [PMID 27188386].
CCDC183 is affected by 17beta-estradiol [PMID 31614463]; atrazine [PMID 22378314]; benzo[a]pyrene [PMID 26238291, 27901495]; bis(2-ethylhexyl) phthalate [PMID 28412506]; bisphenol A [PMID 30903817]; butanal [PMID 26079696]; copper(II) sulfate [PMID 19549813]; dorsomorphin [PMID 27188386]; methylmercury chloride [PMID 28001369]; phenylmercury acetate [PMID 26272509, 27188386]; sunitinib [PMID 31533062]; thimerosal [PMID 27188386]; urethane [PMID 28818685].